Two cellular fuel-sensing pathways
Cellular sensors of feast and famine. Eric Ravussin. J Clin Invest. 2002 Jun 15;109(12):1537-1540. PMC151023, F1

Two cellular fuel-sensing pathways. The hexosamine biosynthesis pathway and the malonyl Co-A system are proposed to modulate energy consumption by muscle and other tissues in response to changing levels of metabolic fuels. Following its entry into the cell via the glucose transport system, glucose is phosphorylated into glucose-6-phosphate (G-6-P), which is primarily utilized by the pathways of glycogen synthesis and glycolysis. Only 1–3% of the glucose entering the cells is diverted to glucosamine-6-phostate by the rate-limiting enzyme glutamine:fructose-6-phosphate amidotransferase (GFAT) (blue arrows). The end product of this pathway, uridinediphosphoglucose-N-acetylglucosamine (UDP-GlcNAc) serves as substrate for virtually all glycosylation pathways in the cells. Glucosamine enters the pathway directly after the rate-limiting step of GFAT, therefore mimicking a signal of excess glucose or nutrient. The second fuel-sensing pathway is that of malonyl-CoA. Increased cytosolic citrate from both the Krebs cycle and beta-oxidation contribute to increased Acetyl-CoA. Acetyl-CoA is the precursor of malonyl-CoA, a conversion that involves acetyl-CoA carboxylase 2 (ACC2). The primary role of malonyl-CoA is to regulate the rate of fat oxidation via its allosteric inhibition of carnitine palmitoyl transferase (CPT1), the enzyme responsible for converting long-chain fatty acyl-CoA into long-chain acyl-carnitine. Because the availability of Acetyl-CoA and the activity of ACC2 can each influence the concentration of malonyl-CoA, both can alter the balance between fat storage and fat oxidation.
